Relations of Homo sapiens 17alpha-hydroxypregnenolone in Comparative Toxicogenomics Database, through Pathway Commons

17alpha-hydroxypregnenolone is used to produce dehydroepiandrosterone [PMID 7578007, 7893148, 9536209, 9931027, 10049998, 10406467 and 1 more].